S-adenosylmethioninamine biosynthesis in Ipomoea batatas (Sweet potato) (Convolvulus batatas)

Class: Amine and polyamine biosynthesis

Sub-pathway: S-adenosylmethioninamine from S-adenosyl-L-methionine
Step 1 of 1: S-adenosylmethionine decarboxylase proenzyme, gene SAMDC, UniProt Q9M6K1, EC 4.1.1.50
  S-adenosyl-L-methionine + H(+) = S-adenosyl 3-(methylsulfanyl)propylamine + CO2 [RHEA:15981]
  Cofactors: pyruvate
